reduction in cnn dots 2
KEGG ortholog K16720
Symbol: RCD2

Functional classification
- KEGG Orthology (KO) > Brite Hierarchies > Protein families: genetic information processing > Chromosome and associated proteins
- Chromosome and associated proteins > Eukaryotic type > Centrosome formation proteins > Centrosome duplication proteins > Centriole replication proteins

Genes in model organisms
- Drosophila melanogaster (fruit fly): Rcd2

References
- Dobbelaere J et al. A genome-wide RNAi screen to dissect centriole duplication and centrosome maturation in Drosophila. PLoS Biol 6:e224 (2008) PMID:18798690
